iCN718: Fatty acid biosynthesis          (eicosanoic acid; c20:0)
Organism: Acinetobacter baumannii AYE
1 reaction and 8 genes.

- Acetyl-ACP + 9 Malonyl-[acyl-carrier protein] + 18 NADPH → 9 Acyl carrier protein + 9 CO2 + Eicosanoyl-ACP + 18 NADP+ in the cytosol. EICACP, encoded by ABAYE_RS07935 or ABAYE_RS08850 or ABAYE_RS11380 or (ABAYE_RS14915 and ABAYE_RS16180 and ABAYE_RS14690 and ABAYE_RS12850 and ABAYE_RS08270).

Genes: ABAYE_RS07935, ABAYE_RS08850, ABAYE_RS11380, ABAYE_RS14915, ABAYE_RS16180, ABAYE_RS14690, ABAYE_RS12850, ABAYE_RS08270